Organism: Mus musculus
Assembly: Heterotetramer

Components:
- tetra-mu3-sulfido-tetrairon (CHEBI:49883), 1 copy
- Pold2 (DNA polymerase delta subunit 2, UniProt O35654), 1 copy
- Pold1 (DNA polymerase delta catalytic subunit, UniProt P52431), 1 copy
- Pold4 (DNA polymerase delta subunit 4, UniProt Q9CWP8), 1 copy
- Pold3 (DNA polymerase delta subunit 3, UniProt Q9EQ28), 1 copy

EC: 2.7.7.7
Rhea reactions: RHEA:22508
Evidence: biological system reconstruction evidence based on orthology evidence used in manual assertion (ECO:0005544)

Complex: DNA polymerase delta complex
Complex Portal accession: CPX-2098
Also called: DNA polymerase delta heterotetramer; Pol delta

Believed to be the major polymerase for the elongation of both leading and lagging strands of chromosomal DNA in eukaryotic cells. Required for Okazaki fragment maturation together with Fen1 and proliferating cell nuclear antigen (PCNA). The 3'-5'-exonuclease activity of DNA polymerase delta is important for this process. Also involved in telomerase-mediated telomere addition and participates in several DNA repair pathways

Gene Ontology: DNA-directed DNA polymerase activity (GO:0003887); double-stranded DNA binding (GO:0003690); DNA-dependent DNA replication (GO:0006261); delta DNA polymerase complex (GO:0043625)